HOXA5: innate immunity interactions
Curated in InnateDB. Organism: Homo sapiens.

- EZH2 interacts with HOXA5 (physical association; HOXA5 dna). chromatin immunoprecipitation assay, epithelial cell, breast adenocarcinoma cell line, PMID 24619877
- HOXA5 interacts with ELAVL1 (physical association; HOXA5 rna). anti bait coimmunoprecipitation, epithelial cell, cervical cancer cell line, PMID 19322201
- KDM5B interacts with HOXA5 (physical association; HOXA5 dna). chromatin immunoprecipitation assay, epithelial cell, breast adenocarcinoma cell line, PMID 24619877
- ZNF707 interacts with HOXA5 (physical association). anti tag coimmunoprecipitation, epithelial cell, embryonic kidney cell line, PMID 26186194